# C1b-C2b:*-*:C1b+C1y-C1b+C2y; C1y-C2y:*-*:C1b+C1y+O2x-C2b+C1y+O2x
KEGG reaction class RC01391 (atom-type changes at the reaction centre, the different atoms and the matched atoms)

## Pathways
* Clavulanic acid biosynthesis (rn00331)
* Metabolic pathways (rn01100)
* Biosynthesis of secondary metabolites (rn01110)

## Orthologs
* clavaminate synthase [EC:1.14.11.21] (K12675)
